EC 2.7.1.234: D-tagatose-1-phosphate kinase (BRENDA)
MetaCyc pathways: D-tagatose degradation

Protein:
- tagK (Q65EY9) (annotated as fructose-1-phosphate kinase; gene tagK or BL01904); Bacillus licheniformis, Bacillus licheniformis ATCC 14580 [Van der Heiden 2015]
- tagK (Q8VS15) (annotated as 1-phosphofructokinase; gene tagK); Klebsiella oxytoca, Klebsiella oxytoca M5a1 [Van der Heiden 2015]

Natural substrates and products:
- ATP + D-tagatose 1-phosphate -> ADP + D-tagatose 1,6-bisphosphate; Bacillus licheniformis, Klebsiella oxytoca, Klebsiella oxytoca M5a1, Bacillus licheniformis ATCC 14580 [Van der Heiden 2015]

Substrates and products:
- the bifunctional enzyme shows phospho-tagatokinase and phospho-fructokinase activities, the latter with D-fructose-1-phosphate as substrate; Klebsiella oxytoca, Klebsiella oxytoca M5a1 [Van der Heiden 2015]
- the bifunctional enzyme shows phospho-tagatokinase and phospho-fructokinase activities, the latter with D-fructose-1-phosphate as substrate. The catalytic efficiency of the enzyme for D-tagatose 1-phosphate is 40fold higher than that for fructose 1-phosphate, confirming that the enzyme is a D-tagatose 1-phosphate-specific kinase; Bacillus licheniformis, Bacillus licheniformis ATCC 14580 [Van der Heiden 2015]
- ATP + D-tagatose 1-phosphate -> ADP + D-tagatose 1,6-bisphosphate (the enzyme is absolutely substrate-specific, determination of the phosphate positions by NMR spectroscopy); Bacillus licheniformis, Bacillus licheniformis ATCC 14580 [Van der Heiden 2015]

Cofactors:
- ATP; Bacillus licheniformis, Klebsiella oxytoca [Van der Heiden 2015]

Metals and ions:
- Mg2+ (required); Bacillus licheniformis [Van der Heiden 2015]

Inhibitors (-):
- D-fructose-6-phosphate; Bacillus licheniformis [Van der Heiden 2015]
- D-tagatose 6-phosphate; Bacillus licheniformis [Van der Heiden 2015]

KM:
- Michaelis-Menten kinetics, the catalytic efficiency of the enzyme for D-tagatose 1-phosphate of 137.5 M/s is 40fold higher than that for fructose 1-phosphate with 3.4 M/s, confirming that the enzyme is a D-tagatose 1-phosphate-specific kinase; Bacillus licheniformis [Van der Heiden 2015]

Function:
- structure homology modeling of tagatose-1P kinase using the structure of fructose 1-phosphate kinase from Bacillus halodurans, PDB ID 2ABQ; Bacillus licheniformis [Van der Heiden 2015]

pH optimum:
- 8 (assay at); Bacillus licheniformis [Van der Heiden 2015]

Temperature optimum:
- 25 °C (assay at); Bacillus licheniformis [Van der Heiden 2015]

Cloning:
- gene tagK, recombinant expression of His6-tagged enzyme in Escherichia coli strain BL21(DE3), subcloning in Escherichia coli strain DH5alpha; Bacillus licheniformis [Van der Heiden 2015]

Purification:
- recombinant His6-tagged enzyme from Escherichia coli strain BL21(DE3) b nickel affinity chromatography and desalting gel filtration; Bacillus licheniformis [Van der Heiden 2015]

Names used:
- phospho-tagatokinase; Bacillus licheniformis [Van der Heiden 2015]
- tagatose-1P kinase; Bacillus licheniformis [Van der Heiden 2015]
- TagK; Bacillus licheniformis, Klebsiella oxytoca [Van der Heiden 2015]

References:
[Van der Heiden 2015] Van der Heiden, E.; Delmarcelle, M.; Simon, P.; Counson, M.; Galleni, M.; Freedberg, D.I.; Thompson, J.; Joris, B.; Battistel, M.D. Synthesis and physicochemical characterization of D-tagatose-1-phosphate: the substrate of the tagatose-1-phosphate kinase in the phosphotransferase system-mediated D-tagatose catabolic pathway of catabolic pathway of Bacillus licheniformis (2015), J. Mol. Microbiol. Biotechnol., 25, 106-119.